A drug

Properties:
Formula: C8H10ClN3O
Exact mass: 199.0512
Mol weight: 199.64

Efficacy:
Antiparkinsonian, Monoamine oxidase B (MAO-B) inhibitor

Targets:
MAOB

Pathways of the targets:
Serotonergic synapse (hsa04726)
Dopaminergic synapse (hsa04728)

Interactions:
Drug interaction

Class:
Neuropsychiatric agent
DG01568  MAO inhibitor
DG01512  Monoamine oxidase B inhibitor

The drug described above: Lazabemide (USAN/INN)
KEGG drug D04681

Classification:
Drug groups > Neuropsychiatric agent > DG01568  MAO inhibitor > DG01512  Monoamine oxidase B inhibitor > DG01259  Lazabemide
Target-based classification of drugs > Enzymes > Oxidoreductases (EC1) > Amine oxidases > MAOB

Comment:
Chemical structure group: DG01259

Cross-references:
CAS: 103878-84-8
PubChem: 47206517
LigandBox: D04681
NIKKAJI: J324.183A
